cysteaminium (Homo sapiens): relations recorded in Recon X
The pairs below are inferred automatically from reactions and complexes. Any citations are for those, not for the pair itself.

cysteaminium is produced from hypotaurine [PMID 3657558, 17153586, 17581819]; pantetheine [PMID 8934567, 10567687, 11491533, 22155241, 25478849, 32234503].
cysteaminium is used to produce hypotaurine [PMID 3657558, 17153586, 17581819].